ATP10B-CDC50A P4-ATPase complex
Organism: Homo sapiens
Complex Portal accession: CPX-6308
Also called: Class 5 flippase complex; ATP10B-CDC50A flippase complex
Assembly: Heterodimer

A membrane pump which actively translocates, or flips, phospholipids across cell membranes from the exoplasmic to the cytoplasmic leaflet of the lipid bilayer. This generates and maintains membrane lipid asymmetry, a property essential for a wide variety of cellular processes such as vesicle budding and intracellular vesicle trafficking. Transport is accomplished by cyclic changes between two main enzyme conformations, during which the AT10B ATPase is phosphorylated by ATP at a conserved aspartate residue (Asp-433) and subsequently dephosphorylated. CDC50 proteins are required for transport of P4‐ATPases from the endoplasmic reticulum to their final destinations and may also affect the catalytic cycle of the complex. Expressed in the cytosolic membrane leaflet of the late endosome and lysosome membranes and preferentially translocates glucosylceramide and phosphatidylcholine towards the cytosolic membrane leaflet.

Properties: ATP-dependent phosphorylation induces a large rotational movement of the actuator domain of the ATPase around the phosphorylation site in the phosphorylation domain. This is accompanied by lateral shifts of the first and second transmembrane helices, thereby allowing phospholipid binding. The phospholipid head group passes through the hydrophilic cleft, while the acyl chain is exposed toward the lipid environment.

Gene Ontology: membrane (GO:0016020); ATP binding (GO:0005524); ATPase activity (GO:0016887); phospholipid-translocating ATPase complex (GO:1990531); late endosome membrane (GO:0031902); phosphatidylcholine flippase activity (GO:0140345); glycosylceramide flippase activity (GO:0140351)

Components:
ATP10B (Phospholipid-transporting ATPase VB, UniProt O94823), 1 copy
CDC50A (Cell cycle control protein 50A, UniProt Q9NV96), 1 copy

EC: 7.6.2.1
Rhea reactions: RHEA:38567
Evidence: physical interaction evidence used in manual assertion (ECO:0000353); intact:EBI-26444523
References: PMID 27458383, PMID 20961850, PMID 30509129, PMID 26567335, PMID 32172343, PMID 25947375